Level of organisation: Tissue
Organ: nasal cavity respiratory epithelium
Component: process reflex (GO:0060004), object sneezing (D012912), action increased
Upstream events: Trigeminal nerve activation

Name: Irritation of nasal mucosa inducing sneeze reflex
Key event 1434, AOP-Wiki

Part of:
- Volatile Organic Chemicals Activate TRPA1 Receptor to Induce Sensory Pulmonary Irritation (AOP 196, as adverse outcome)